# IGFBP6
Organism: Homo sapiens
Identifier: P24592
Protein name: Insulin-like growth factor-binding protein 6

Regulation collected from pathway and interaction resources:
1. GLI1 (Transcription activator GLI1) induces transcription of IGFBP6 [ARACNe-GTEx, ExTRI, GEREDB, NTNU.Curated, TFactS, DoRothEA confidence A; PMID 11719506, 19736394, 21940310]
2. CTNNB1 (Catenin beta-1) represses transcription of IGFBP6 [TFactS; PMID 14737101]
3. TCF3 (Transcription factor E2-alpha) regulates transcription of IGFBP6 [PAZAR; PMID 14737101]
4. Binding partners, no direction known: TF [HPRD, SPIKE; PMID 11297622, 16713569]; UBQLN4 [HPRD, SPIKE; PMID 16713569]

Intercellular roles and location: ecm, intracellular, ligand regulator, secreted